Organism: Acinetobacter sp. ADP1
Source: RegPrecise 3
Regulator type: Transcription factor
Regulation mode: activator
Size: 1 genes in 1 operons
Method: comparative genomics reconstruction; positions are relative to the first gene's start codon

Regulated operons:
Operon czcD
  Site: ACCTTGGAGTGACTCCAGCCT at -51 (score 4.9)
  czcD (ACIAD3600): Co/Zn/Cd efflux protein

Regulon: CadR-PbrR regulon
Biological process: Lead resistance; Cadmium resistance
Effector: Lead ion, (Pb2+); Cadmium, ion (Cd2+)
Regulator family: MerR
Regulator locus tag: ACIAD3599
Regulog: CadR-PbrR - Moraxellaceae
